Dync1h1: innate immunity interactions
Curated in InnateDB. Organism: Mus musculus.

- Eed physically associates with Dync1h1 (physical association). coimmunoprecipitation, stem cell, embryo, PMID 24457600